Possible Homo sapiens genes, matched automatically to the figure's text: VAMP3, OMA1, PADI4, DHX40, CIT, DHDDS, HHAT

Caption: The biosynthetic gene cluster and biosynthetic pathway of citrulassin N (1)
Paper: Dual-probe genome mining identifies citrulassin N, a novel citrulline modified lasso peptide from Streptomyces sp. NAX00255. Zi-Ru Wang, et al. Front Microbiol. 2026 Feb 24;17(NA). PMC12971885, F4
Pathway figure: Dual-probe genome mining identifies citrulassin N, a novel citrulline modified lasso peptide from Streptomyces sp. NAX00255
